Pathway figure: The proposed route for formate assimilation in D
Paper: Formate Utilization by the Crenarchaeon Desulfurococcus amylolyticus. Ipek Ergal, et al. Microorganisms. 2020 Mar;8(3):454. PMC7143981, F6

Caption: Schematic illustration of the proposed route for formate assimilation in D. amylolyticus. The first part of the cycle is formaldehyde production from formate, which might be catalysed by formaldehyde dehydrogenase (FoDH), or formyl/acetyl transferase (F/AT) and aldehyde dehydrogenase (ADH). The second part of the cycle represents formaldehyde assimilation and ribulose 5-phosphate (Ru5P) regeneration via ribulose monophosphate pathway (RuMP) and oxidative pentose phosphate pathway (OPPP). Formaldehyde could be fixed by Ru5P to form D-arabino-3-hexulose-6-phosphate (A3H6P) by 3-hexulose-6-phosphate synthase (HPS) (1) and then isomerized to fructose 6-phosphate (F6P) by 6-phospho-3-hexuloisomerase (PHI) (2). In the genome of D. amylolyticus, only gene was found for an HPS-PHI-fused bifunctional enzyme (1-2). F6P is further isomerized to glucose-6-phosphate (G6P) by glucose-6-phosphate isomerase (3). Later, G6P is oxidized to Ru5P by glucose-6-phosphate dehydrogenase (4) and 6-phosphogluconate dehydrogenase (5).
